Reaction: 5-guanidino-2-oxopentanoate + a D-alpha-amino acid = D-arginine + 2-Oxo acid
Not balanced or not checked.

The same reaction in each source database:
- ModelSEED: D-Arginine + 2-Oxo acid = 2-Oxo-5-guanidinopentanoate + D-Amino acid

Names: D-Arginine:2-oxoglutarate aminotransferase; R02924; D-amino-acid transaminase
EC numbers: 2.6.1.21 (D-amino-acid transaminase)
Source identifiers: ModelSEED rxn06281
MetaNetX MNXR147913
